Target: THAP1
Organism: Homo sapiens
Identifier: Q9NVV9
Protein name: THAP domain-containing protein 1

Regulation collected from pathway and interaction resources:
- T-ALL-R-lncR1 acts on THAP1 [ncRDeathDB; PMID 23906015]
- Binding partners, no direction known: AP2B1 [HPRD, InnateDB, IntAct, SPIKE; PMID 16189514, 25416956, 16713569]; BAG5 [HuRI, IntAct; PMID 25416956, 31515488, 32296183]; BYSL [HuRI, InnateDB, IntAct; PMID 25416956, 32296183]; CHLSN [HuRI, IntAct; PMID 25416956, 32296183]; CSNK2A1 [HuRI, IntAct; PMID 25416956, 29892012, 32296183]; DVL2 [HPRD, SPIKE; PMID 16189514, 16713569]; FAM133A [HuRI, IntAct; PMID 25416956, 32296183]; FXR2 [HPRD, SPIKE; PMID 16189514, 16713569]; HCFC1 [ELM, HINT, LMPID, Lit-BM-17; PMID 20200153, 28486698]; METTL13 [HuRI, IntAct; PMID 21516116, 32296183]; MMTAG2 [HPRD, HuRI, IntAct; PMID 16189514, 25416956, 32296183]; NKAPD1 [HuRI, IntAct; PMID 25416956, 32296183]; NTAQ1 [HuRI, IntAct; PMID 21516116, 25416956, 31515488, 32296183]; NUP62 [HINT, HPRD, HuRI, IntAct, SPIKE; PMID 25910212, 16189514, 21516116, 25416956, 32296183, 16713569]; PAWR [HPRD, Lit-BM-17; PMID 12717420]; PHF1 [HPRD, HuRI, IntAct, SPIKE; PMID 16189514, 32296183, 16713569]; POLR2M [HPRD, SPIKE; PMID 16189514, 16713569]; POLR2M [HPRD, SPIKE; PMID 16189514, 16713569]; QKI [HPRD, SPIKE; PMID 16713569]; RALYL [HINT, HPRD, HuRI, IntAct, SPIKE; PMID 25910212, 16189514, 25416956, 32296183]; RBM10 [HINT, HuRI, IntAct; PMID 26871637, 32296183]; RBM10 [HINT, HuRI, IntAct; PMID 26871637, 32296183]; RBM39 [HuRI, IntAct; PMID 25416956, 32296183]; RIPPLY1 [HuRI, IntAct; PMID 25416956, 32296183]; STRBP [HPRD, HuRI, IntAct, SPIKE; PMID 16189514, 25416956, 32296183, 16713569]; TCEA2 [HuRI, IntAct; PMID 25416956, 32296183]; THAP1 [HINT, HPRD, HuRI, IntAct; PMID 25910212, 16189514, 21516116, 25416956, 32296183]; TRAF5 [HuRI, IntAct; PMID 25416956, 32296183]; TRIM26 [HuRI, IntAct; PMID 25416956, 32296183]; U2AF2 [HPRD, IntAct, SPIKE; PMID 16189514, 25416956, 16713569]
- Binding partners, no direction known: YES1 [HuRI, IntAct; PMID 25416956, 32296183]; ZCCHC10 [HPRD, HuRI, IntAct, SPIKE; PMID 16189514, 25416956, 32296183, 16713569]; ZNF385C [HuRI, IntAct; PMID 21516116, 25416956]; ZNF408 [HPRD, HuRI, IntAct, SPIKE; PMID 16189514, 32296183, 16713569]

Intercellular roles and location: intracellular